EC 4.2.1.78: (S)-norcoclaurine synthase (BRENDA) (part 1 of 2)
Reaction: 4-hydroxyphenylacetaldehyde + dopamine = (S)-norcoclaurine + H2O
Class: Lyases > Carbon-oxygen lyases > Hydro-lyases
Synonyms: More, (S)-Norlaudanosoline synthase, Synthase, (S)-norlaudanosoline, NCS, norcoclaurine synthase, CjNCS1, CjPR10A, (S)-norcoclaurine synthase, S-norcoclaurine synthase, NCS1, NCS2, PR10A, PbNCS, PSONCS1, TfNCS, AmNCS1, AmNCS2, CsNCS, PSONCS2, NDONCS3, CCHNCS2, TFLNCSDELTA25
BRENDA pathways: (S)-reticuline biosynthesis
KEGG pathways: Biosynthesis of secondary metabolites; Isoquinoline alkaloid biosynthesis
MetaCyc pathways: (S)-reticuline biosynthesis I; (S)-reticuline biosynthesis II

Protein in Thalictrum flavum: studied in [Luk 2007, Berkner 2007, Berkner 2008, Lee 2010, Ruff 2012]; Q67A25 [Pasquo 2008, Ilari 2009, Lichman 2017a, Lichman 2017b, Li 2016]
Natural substrates and products in Thalictrum flavum: 4-(2-Aminoethyl)benzene-1,2-diol + 4-hydroxyphenylacetaldehyde -> (S)-Norcoclaurine + H2O (the enzyme is involved in the plants secondary metabolism and is required for the production of bioactive secondary metabolites like morphine) [Berkner 2007]; 4-(2-Aminoethyl)benzene-1,2-diol + 4-hydroxyphenylacetaldehyde -> (S)-Norcoclaurine + H2O [Pasquo 2008, Berkner 2008, Ilari 2009]; 4-hydroxyphenylacetaldehyde + 4-(2-aminoethyl)benzene-1,2-diol -> (S)-norcoclaurine + H2O (4-(2-aminoethyl)benzene-1,2-diol, i.e. dopamine) [Lee 2010]; 4-hydroxyphenylacetaldehyde + dopamine -> (S)-norcoclaurine + H2O (60% conversion after 3 h) [Ruff 2012]; 4-hydroxyphenylacetaldehyde + dopamine -> (S)-norcoclaurine + H2O (the enzyme catalyzes the enantioselective Pictet-Spengler condensation of dopamine and 4-hydroxyphenylacetaldehyde as a step in benzylisoquinoline alkaloid biosynthesis) [Li 2016]
Substrates and products in Thalictrum flavum: 3-(2-aminoethyl)phenol + 4-hydroxyphenylacetaldehyde -> ? [Luk 2007]; 4-(2-aminoethyl)benzene-1,2-diol + (3,4-dihydroxyphenyl)acetaldehyde -> ? [Luk 2007]; 4-(2-Aminoethyl)benzene-1,2-diol + 4-hydroxyphenylacetaldehyde -> (S)-Norcoclaurine + H2O [Luk 2007]; 5-(2-aminoethyl)-2-methoxyphenol + 4-hydroxyphenylacetaldehyde -> ? [Luk 2007]; (2-fluorophenyl)acetaldehyde + dopamine -> (1S)-1-[2-(2-fluorophenyl)ethyl]-1,2,3,4-tetrahydroisoquinoline-6,7-diol + H2O (65% conversion after 3 h) [Ruff 2012]; (2-methylphenyl)acetaldehyde + dopamine -> (1S)-1-[2-(2-methylphenyl)ethyl]-1,2,3,4-tetrahydroisoquinoline-6,7-diol + H2O (66% conversion after 3 h) [Ruff 2012]; (3,4-dimethoxyphenyl)acetaldehyde + dopamine -> (1S)-1-[2-(3,4-dimethoxyphenyl)ethyl]-1,2,3,4-tetrahydroisoquinoline-6,7-diol + H2O (69% conversion after 3 h) [Ruff 2012]; (3-fluorophenyl)acetaldehyde + dopamine -> (1S)-1-[2-(3-fluorophenyl)ethyl]-1,2,3,4-tetrahydroisoquinoline-6,7-diol + H2O (66% conversion after 3 h) [Ruff 2012]; (3-methylphenyl)acetaldehyde + dopamine -> (1S)-1-[2-(3-methylphenyl)ethyl]-1,2,3,4-tetrahydroisoquinoline-6,7-diol + H2O (58% conversion after 3 h) [Ruff 2012]; (4-fluorophenyl)acetaldehyde + dopamine -> (1S)-1-[2-(4-fluorophenyl)ethyl]-1,2,3,4-tetrahydroisoquinoline-6,7-diol + H2O (71% conversion after 3 h) [Ruff 2012]; (4-methoxyphenyl)acetaldehyde + dopamine -> (1S)-1-[2-(4-methoxyphenyl)ethyl]-1,2,3,4-tetrahydroisoquinoline-6,7-diol + H2O (69% conversion after 3 h) [Ruff 2012]; (4-methylphenyl)acetaldehyde + dopamine -> (1S)-1-[2-(4-fluorophenyl)ethyl]-1,2,3,4-tetrahydroisoquinoline-6,7-diol + H2O (57% conversion after 3 h) [Ruff 2012]; (5,5-dimethyl-1,3-dioxan-2-yl)acetaldehyde + dopamine -> (1S)-1-[2-(5,5-dimethyl-1,3-dioxan-2-yl)ethyl]-1,2,3,4-tetrahydroisoquinoline-6,7-diol + H2O (42% conversion after 3 h) [Ruff 2012]; 3,3-dimethylbutanal + dopamine -> (1S)-1-(3,3-dimethylbutyl)-1,2,3,4-tetrahydroisoquinoline-6,7-diol + H2O (52% conversion after 3 h) [Ruff 2012]; cyclohexylacetaldehyde + dopamine -> (1S)-1-(2-cyclohexylethyl)-1,2,3,4-tetrahydroisoquinoline-6,7-diol + H2O (71% conversion after 3 h) [Ruff 2012]; naphthalen-1-ylacetaldehyde + dopamine -> (1S)-1-[2-(naphthalen-1-yl)ethyl]-1,2,3,4-tetrahydroisoquinoline-6,7-diol + H2O (61% conversion after 3 h) [Ruff 2012]; phenylacetaldehyde + dopamine -> (1S)-1-(2-phenylethyl)-1,2,3,4-tetrahydroisoquinoline-6,7-diol + H2O (51% conversion after 3 h) [Ruff 2012]; thiophen-3-ylacetaldehyde + dopamine -> (1S)-1-[2-(thiophen-3-yl)ethyl]-1,2,3,4-tetrahydroisoquinoline-6,7-diol + H2O (68% conversion after 3 h) [Ruff 2012]
Substrates and products in Thalictrum flavum: [4-(trifluoromethoxy)phenyl]acetaldehyde + dopamine -> (1S)-1-[2-[4-(trifluoromethoxy)phenyl]ethyl]-1,2,3,4-tetrahydroisoquinoline-6,7-diol + H2O (65% conversion after 3 h) [Ruff 2012]; 4-hydroxyphenylacetone + dopamine -> 1-(4-hydroxybenzyl)-1-methyl-1,2,3,4-tetrahydroisoquinoline-6,7-diol [Lichman 2017b]; 4-hydroxyphenylacetaldehyde + dopamine -> (S)-norcoclaurine + H2O [Li 2016]
Inhibitors (-) in Thalictrum flavum: immunoprecipitation of NCS from total protein extracts of Thalictrum flavum cells results in a nearly complete attenuation of NCS activity [Lee 2010]
KM in Thalictrum flavum: 0.288 mM for 4-hydroxyphenylacetaldehyde [Luk 2007]; 335 mM for (3,4-dihydroxyphenyl)acetaldehyde [Luk 2007]; 0.33 mM for 4-hydroxyphenylacetaldehyde (wild-type, 37°C, 0.1 M phosphate buffer pH 7.5) [Ilari 2009]; 0.36 mM for 4-hydroxyphenylacetaldehyde (mutant Y108F, 37°C, 0.1 M phosphate buffer pH 7.5) [Ilari 2009]; 0.505 mM for 4-hydroxyphenylacetaldehyde (mutant E110A, 37°C, 0.1 M phosphate buffer pH 7.5) [Ilari 2009]
kcat in Thalictrum flavum: 6 s-1 for 4-hydroxyphenylacetaldehyde (cosubstrate: 3-(2-aminoethyl)phenol) [Luk 2007]; 6 s-1 for 3-(2-aminoethyl)phenol (cosubstrate: 4-(2-aminoethyl)benzene-1,2-diol) [Luk 2007]; 6 s-1 for 5-(2-aminoethyl)-2-methoxyphenol (cosubstrate: 4-(2-aminoethyl)benzene-1,2-diol) [Luk 2007]; 6 s-1 for 4-hydroxyphenylacetaldehyde (cosubstrate: 5-(2-aminoethyl)-2-methoxyphenol) [Luk 2007]; 6.4 s-1 for 4-hydroxyphenylacetaldehyde (cosubstrate: 4-(2-aminoethyl)benzene-1,2-diol) [Luk 2007]; 6.4 s-1 for 4-(2-Aminoethyl)benzene-1,2-diol (cosubstrate: 4-(2-aminoethyl)benzene-1,2-diol) [Luk 2007]; 7 s-1 for 4-(2-Aminoethyl)benzene-1,2-diol (cosubstrate: (3,4-dihydroxyphenyl)acetaldehyde) [Luk 2007]; 7 s-1 for (3,4-dihydroxyphenyl)acetaldehyde (cosubstrate: 4-(2-aminoethyl)benzene-1,2-diol) [Luk 2007]; 0.8 s-1 for 4-hydroxyphenylacetaldehyde (mutant E110A, 37°C, 0.1 M phosphate buffer pH 7.5) [Ilari 2009]; 1.7 s-1 for 4-hydroxyphenylacetaldehyde (mutant Y108F, 37°C, 0.1 M phosphate buffer pH 7.5) [Ilari 2009]; 4.5 s-1 for 4-hydroxyphenylacetaldehyde (wild-type, 37°C, 0.1 M phosphate buffer pH 7.5) [Ilari 2009]
Function in Thalictrum flavum: metabolism (norcoclaurine synthase, NCS, catalyzes the first committed step in the biosynthesis of benzylisoquinoline alkaloids, exclusive role of PR10/Bet v1-type NCS enzymes, overview) [Lee 2010]; amino acid sequence comparisons of NCSs from different species, phylogenetic tree, overview [Lee 2010]; metabolism (the enzyme is a Pictet-Spenglerase that catalyzes a step in plant benzylisoquinoline alkaloid metabolism, a compound family that includes bioactive natural products such as morphine) [Lichman 2017a]; metabolism (the enzyme catalyzes the enantioselective Pictet-Spengler condensation of dopamine and 4-hydroxyphenylacetaldehyde as a step in benzylisoquinoline alkaloid biosynthesis) [Li 2016]
Localisation in Thalictrum flavum: soluble [Lee 2010]
Source tissue in Thalictrum flavum: cell culture [Lee 2010]; flower bud (very low expression level) [Lee 2010]; not in leaves [Lee 2010]; rhizome [Lee 2010]; root [Lee 2010]
Variants in Thalictrum flavum: E110A (site-directed mutagenesis, lower but significant activity) [Ilari 2009]; K122A (site-directed mutagenesis, lower but significant activity) [Ilari 2009]; Y108A (site-directed mutagenesis abolishes the stereoselective synthesis of (S)-norcoclaurine) [Ilari 2009]; Y108F (site-directed mutagenesis, reduced activity) [Ilari 2009]; A79F (improved turnover of ketones, increase in side-chain steric interactions) [Lichman 2017b]; A79I (improved turnover of ketones, increase in side-chain steric interactions) [Lichman 2017b]
Subunits in Thalictrum flavum: size-exclusion chromatography (SEC) and NMR relaxation measurements, concentration-dependent oligomerization of delta 29NCS with an equilibrium of monomeric and oligomeric protein over a broad concentration range, at low protein concentrations in the range of 10 microM the enzyme is predominantly monomeric, no indication that substrate binding induces dimerization of delta 29NCS [Berkner 2008]; dimer [Ilari 2009]; tetramer (composed of two asymmetric units, each containing a single dimer (A1-B1 or A2-B2)) [Ilari 2009]
Molecular weight in Thalictrum flavum: 21180 Da (mass spectrometry of recombinant Delta29NCS (coding for amino acids 30210 of NCS)) [Berkner 2007]
Crystal structure in Thalictrum flavum: at 294 K by the hanging-drop vapour-diffusion method using ammonium sulfate and sodium chloride as precipitant agents and diffract to better than 3.0 A resolution using a synchrotron-radiation source. The crystals belong to the trigonal space group P3121, with unit-cell parameters a = b = 86.31, c = 118.36 A. A selenomethionine derivate is crystallized in the same space group, 2.7 A resolution [Pasquo 2008]; combining experimental NMR spectroscopic data with homology modelling using the homologous major birch pollen allergen Bet v 1 (PDB code 1BV1) as template structure a reliable model structure of delta 29NCS is built [Berkner 2008]; SeMet derivate of NCS unligated (2VNE) and substrate-bound (2VQ5), by the hanging-drop vapour-diffusion method using ammonium sulfate and sodium chloride as precipitant agents, SeMet NCS: 2.7A resolution, 298K, ammoniumsulfate 1.4-1.8 M, NaCl 0.2 M, acetate buffer pH 4.0-4.5, trigonal space group P3121 with unit cell dimensions a = b = 86.31 A, c = 118.36 A, alpha = beta = 90°, gamma = 120° [Ilari 2009]; high-resolution X-ray crystallography. The structure supports two features of the dopamine-first mechanism: the binding of dopamine catechol to Lys-122 and the position of the carbonyl substrate binding site at the active site entrance. The catalytically vital residue Glu-110 occupies a ligand-bound conformation that may be catalytically significant [Lichman 2017a]
Cloning in Thalictrum flavum: overexpressed in Escherichia coli as a recombinant His-tagged enzyme [Luk 2007]; expression in Escherichia coli is optimized [Berkner 2007]; the NCS protein truncated at the first 19 amino acids with an N-terminal MTGS sequence and a His tag at the C-terminus and its SeMet-substituted variant are subcloned into the NdeI and XhoI restriction sites of the vector pET22b. Transformation of chemically competent Escherichia coli strain BL21DE is performed and transformed cells are plated onto LB-ampicillin plates [Pasquo 2008]; unlabelled and 15N-labelled delta 29NCS is expressed using the expression system Escherichia coli Rosetta(DE3)/pET29b-delta 29NCS [Berkner 2008]; the NCS protein truncated at the first 19 amino acids, with a N-terminal MTGS sequence and a His tag at the C terminus is subcloned into the NdeI and XhoI restriction site of the vector pET22-b. Transformation of chemically competent Escherichia coli strain BL21DE3 [Ilari 2009]; expressed in Escherichia coli BL21(DE3) cells [Ruff 2012]; expression in Escherichia coli and in Saccharomyces cereviseae [Li 2016]
Purification in Thalictrum flavum: recombinant His-tagged enzyme [Luk 2007]; HisTrap Fast Flow column [Pasquo 2008]; HisTrap Fast Flow column equilibrated with a 50 mM Tris HCl buffer at pH 7.5. A linear gradient of imidazole concentration from 0 to 0.5 M (buffered at pH 7.5) is applied [Ilari 2009]; nickel resin column chromatography [Ruff 2012]
Application in Thalictrum flavum: synthesis (the enzyme has also shown great potential as a biocatalyst for the formation of chiral isoquinolines) [Lichman 2017a]; synthesis (the enzyme can catalyse the Pictet-Spengler reaction between dopamine and unactivated ketones, thus facilitating the facile biocatalytic generation of 1,1'-disubstituted tetrahydroisoquinolines. Variants of the enzyme showing improved conversions are identified and used to synthesize novel chiral 1,10-disubstituted and spiro-tetrahydroisoquinolines) [Lichman 2017b]
Names used in Thalictrum flavum: norcoclaurine synthase [Berkner 2007, Pasquo 2008, Ilari 2009, Lee 2010]; NCS [Pasquo 2008, Berkner 2008, Ilari 2009, Lee 2010, Ruff 2012]; (S)-norcoclaurine synthase [Berkner 2008]; norcoclaurine synthase is a member of the pathogenesis-related 10/Bet v1 protein family [Lee 2010]; TfNCS [Lichman 2017b]; TFLNCSDELTA25 [Li 2016]

Protein in Papaver somniferum: studied in [Rueffer 1981]; cv. Marianne [Samanani 2001]; isozymes NCS1 and NCS2 [Lee 2010]; NCS2 (Q4QTJ1), NCS1 (Q4QTJ2) [Li 2016]
Reaction and mechanism in Papaver somniferum: 4-hydroxyphenylacetaldehyde + dopamine = (S)-norcoclaurine + H2O (the reaction makes a six-membered ring by forming a bond between C-6 of the 3,4-dihydroxyphenyl group of the dopamine and C-1 of the aldehyde in the imine formed between the substrates, the product is the precursor of the benzylisoquinoline alkaloids in plants, the enzyme, formerly known as (S)-norleudanosoline synthase, will also catalyse the reaction of 4-(2-aminoethyl)benzene-1,2-diol + (di-3,4-hydroxyphenyl)acetaldehyde to form (S)-norlaudanosoline, but this alkaloid has not been found to occur in plants, cooperativity between substrate binding sites) [Samanani 2001]
Natural substrates and products in Papaver somniferum: 4-(2-Aminoethyl)benzene-1,2-diol + 4-hydroxyphenylacetaldehyde -> ? (initial reaction in isoquinoline biosynthesis) [Rueffer 1981]; 4-(2-Aminoethyl)benzene-1,2-diol + 4-hydroxyphenylacetaldehyde => (S)-Norcoclaurine + H2O (first step of benzylisoquinoline alkaloid synthesis, enzyme might play a regulatory or rate-limiting role in controlling the rate of pathway flux) [Samanani 2001]; 4-hydroxyphenylacetaldehyde + 4-(2-aminoethyl)benzene-1,2-diol -> (S)-norcoclaurine + H2O (4-(2-aminoethyl)benzene-1,2-diol, i.e. dopamine) [Lee 2010]; 4-hydroxyphenylacetaldehyde + dopamine -> (S)-norcoclaurine + H2O (the enzyme catalyzes the enantioselective Pictet-Spengler condensation of dopamine and 4-hydroxyphenylacetaldehyde as a step in benzylisoquinoline alkaloid biosynthesis) [Li 2016]
Substrates and products in Papaver somniferum: 4-(2-aminoethyl)benzene-1,2-diol + 3,4-dihydroxyphenylacetaldehyde -> (S)-norlaudanosoline + H2O [Rueffer 1981]; 4-(2-Aminoethyl)benzene-1,2-diol + 4-hydroxyphenylacetaldehyde => (S)-Norcoclaurine + H2O (4-(2-aminoethyl)benzene-1,2-diol is dopmaine) [Samanani 2001]; 4-hydroxyphenylacetaldehyde + dopamine -> (S)-norcoclaurine + H2O [Li 2016]
Activators (+) in Papaver somniferum: fungal elicitor of Bortrytis sp. (isolated elicitor induces the enzyme activity in cell suspension culture 20fold) [Samanani 2001]; enzyme is not affected by Mg2+ and Ca2+ [Samanani 2001]
Inhibitors (-) in Papaver somniferum: no inhibition by several benzylisochinoline alkaloids, enzyme is not affected by Mg2+ and Ca2+ [Samanani 2001]
KM in Papaver somniferum: kinetics, sigmoidal saturation kinetics for dopamine, Hill coeffcient 1.84, cooperativity between the dopamine binding sites on each subunit [Samanani 2001]; 1 mM for 4-hydroxyphenylacetaldehyde (pH 7.0, 37°C, hyperbolic saturation kinetics) [Samanani 2001]
Function in Papaver somniferum: metabolism (norcoclaurine synthase, NCS, catalyzes the first committed step in the biosynthesis of benzylisoquinoline alkaloids, exclusive role of PR10/Bet v1-type NCS enzymes, overview) [Lee 2010]; amino acid sequence comparisons of NCSs from different species, phylogenetic tree, overview [Lee 2010]; metabolism (the enzyme catalyzes the enantioselective Pictet-Spengler condensation of dopamine and 4-hydroxyphenylacetaldehyde as a step in benzylisoquinoline alkaloid biosynthesis) [Li 2016]
Expression in Papaver somniferum: up-regulated (elicitor-induced cell cultures show increasing expression of NCS after 2 to 100 hours) [Lee 2010]
Localisation in Papaver somniferum: immunolocalization study of NCS, overview [Lee 2010]; vacuole (NCS2 has an N-terminal signal peptide and sorts to the vacuole) [Lee 2010]
Source tissue in Papaver somniferum: cell culture [Rueffer 1981]; cell suspension culture [Samanani 2001]; plant (all organs especially in root and stem) [Samanani 2001]; root (highest activity level) [Samanani 2001]; seed (germinating) [Samanani 2001]; seedling [Samanani 2001]; stem [Samanani 2001]; carpel (low level) [Lee 2010]; leaf (low level) [Lee 2010]; phloem (NCS2 shows cell type-specific occurrence in phloem sieve elements, colocalization with all other known benzylisoquinoline alkaloid biosynthetic enzymes) [Lee 2010]; root (abundant) [Lee 2010]; stem (abundant) [Lee 2010]
Variants in Papaver somniferum: virus-induced gene silencing of NCS in opium poppy profoundly reduces alkaloid levels compared to controls, a mixed culture of Agrobacterium tumefaciens harboring either pTRV2-PsNCS or pTRV1 is infiltrated into opium poppy seedlings tow weeks after germination. Levels of the five major alkaloids in opium poppy latex, i.e. morphine, codeine, thebaine, noscapine, and papaveine, are reduced by 75-82% in plants infiltrated with Agrobacterium tumefaciens harboring pTRV2-PsNCS [Lee 2010]
pH optimum in Papaver somniferum: 6.5-7 [Samanani 2001]
pH range in Papaver somniferum: 6.2-9 (50% of maximal activity at pH 6.2, 68% of maximal activity at pH 9.0) [Samanani 2001]
Temperature optimum in Papaver somniferum: 50 °C [Samanani 2001]
Temperature range in Papaver somniferum: 37-57 °C (half-maximal activities at 37°C and 57°C) [Samanani 2001]
Thermal stability in Papaver somniferum: 55 °C (instable above 55°C) [Samanani 2001]
Storage in Papaver somniferum: -80°C, purified enzyme, 7 days, no loss of activity [Samanani 2001]; 4°C, purified enzyme, 7 days, 75% loss of activity [Samanani 2001]
Cloning in Papaver somniferum: NCS2-green fluorescent protein fusion introduced by microprojectile bombardment into opium poppy cells initially localizes to the endoplasmic reticulum but subsequently sorts to the vacuole [Lee 2010]; expression in Escherichia coli and in Saccharomyces cereviseae [Li 2016]
Names used in Papaver somniferum: NCS [Samanani 2001, Lee 2010]; norcoclaurine synthase [Samanani 2001, Lee 2010]; norcoclaurine synthase is a member of the pathogenesis-related 10/Bet v1 protein family [Lee 2010]; NCS1 [Lee 2010]; NCS2 [Lee 2010]; PSONCS1 [Li 2016]; PSONCS2 [Li 2016]

Protein in Thalictrum flavum ssp. glaucum: i.e. meadow rue, 4 isoelectrically different isozymes [Samanani 2002]; studied in [Samanani 2001]
Reaction and mechanism in Thalictrum flavum ssp. glaucum: 4-hydroxyphenylacetaldehyde + dopamine = (S)-norcoclaurine + H2O (the reaction makes a six-membered ring by forming a bond between C-6 of the 3,4-dihydroxyphenyl group of the dopamine and C-1 of the aldehyde in the imine formed between the substrates, the product is the precursor of the benzylisoquinoline alkaloids in plants, the enzyme, formerly known as (S)-norleudanosoline synthase, will also catalyse the reaction of 4-(2-aminoethyl)benzene-1,2-diol + (di-3,4-hydroxyphenyl)acetaldehyde to form (S)-norlaudanosoline, but this alkaloid has not been found to occur in plants, iso-ordered bi-uni mechanism with 4-hydroxyphenylacetaldehyde binding before dopamine) [Samanani 2002]; 4-hydroxyphenylacetaldehyde + dopamine = (S)-norcoclaurine + H2O (the reaction makes a six-membered ring by forming a bond between C-6 of the 3,4-dihydroxyphenyl group of the dopamine and C-1 of the aldehyde in the imine formed between the substrates, the product is the precursor of the benzylisoquinoline alkaloids in plants, the enzyme, formerly known as (S)-norleudanosoline synthase, will also catalyse the reaction of 4-(2-aminoethyl)benzene-1,2-diol + (di-3,4-hydroxyphenyl)acetaldehyde to form (S)-norlaudanosoline, but this alkaloid has not been found to occur in plants, cooperativity between substrate binding sites) [Samanani 2001]
Natural substrates and products in Thalictrum flavum ssp. glaucum: 4-(2-Aminoethyl)benzene-1,2-diol + 4-hydroxyphenylacetaldehyde -> (S)-Norcoclaurine + H2O (first step of benzylisoquinoline alkaloid synthesis, enzyme might play a regulatory or rate-limiting role in controlling the rate of pathway flux) [Samanani 2002]; 4-(2-Aminoethyl)benzene-1,2-diol + 4-hydroxyphenylacetaldehyde => (S)-Norcoclaurine + H2O (first step of benzylisoquinoline alkaloid synthesis, enzyme might play a regulatory or rate-limiting role in controlling the rate of pathway flux) [Samanani 2001]
Substrates and products in Thalictrum flavum ssp. glaucum: 4-(2-aminoethyl)benzene-1,2-diol + 3,4-dihydroxyphenylacetaldehyde -> (S)-norlaudanosoline + H2O [Samanani 2002]; 4-(2-Aminoethyl)benzene-1,2-diol + 4-hydroxyphenylacetaldehyde -> (S)-Norcoclaurine + H2O (4-(2-aminoethyl)benzene-1,2-diol is dopmaine, cooperativity between the dopamine binding sites on each subunit) [Samanani 2002]; 4-(2-Aminoethyl)benzene-1,2-diol + 4-hydroxyphenylacetaldehyde => (S)-Norcoclaurine + H2O (4-(2-aminoethyl)benzene-1,2-diol is dopmaine) [Samanani 2001]
Metals and ions in Thalictrum flavum ssp. glaucum: the enzyme is not affected by divalent cations [Samanani 2002]
Inhibitors (-) in Thalictrum flavum ssp. glaucum: norlaudanosoline (product inhibition, kinetics) [Samanani 2002]
Ki in Thalictrum flavum ssp. glaucum: 4.7 mM for norlaudanosoline (pH 7.5, 37°, with respect to dopamine) [Samanani 2002]
KM in Thalictrum flavum ssp. glaucum: sigmoidal saturation kinetics for dopamine, cooperativity between the dopamine binding sites on each subunit [Samanani 2002]; 0.335 mM for 4-hydroxyphenylacetaldehyde (pH 7.5, 37°C, hyperbolic saturation kinetics) [Samanani 2002]; kinetics, sigmoidal saturation kinetics for dopamine, Hill coeffcient 2.16, cooperativity between the dopamine binding sites on each subunit [Samanani 2001]; 0.42 mM for 4-hydroxyphenylacetaldehyde (pH 7.0, 37°C, hyperbolic saturation kinetics) [Samanani 2001]
Specific activity in Thalictrum flavum ssp. glaucum: 0.09 µmol/min/mg (purified enzyme) [Samanani 2002]
Source tissue in Thalictrum flavum ssp. glaucum: cell suspension culture [Samanani 2002, Samanani 2001]; flower bud (low enzyme activity) [Samanani 2002]; leaf [Samanani 2002]; root (highest enzyme activity) [Samanani 2002]; stem [Samanani 2002]
Subunits in Thalictrum flavum ssp. glaucum: dimer (2 * 15000, SDS-PAGE) [Samanani 2002]
Molecular weight in Thalictrum flavum ssp. glaucum: 15000 Da (2 * 15000, SDS-PAGE) [Samanani 2002]; 28000 Da (gel filtration) [Samanani 2002]
pH optimum in Thalictrum flavum ssp. glaucum: 6.5-7 [Samanani 2002, Samanani 2001]
Temperature optimum in Thalictrum flavum ssp. glaucum: 42-55 °C [Samanani 2002]; 45-55 °C [Samanani 2001]
Temperature range in Thalictrum flavum ssp. glaucum: 37-57 °C (half-maximal activities at 37°C and 57°C) [Samanani 2002]
pI in Thalictrum flavum ssp. glaucum: 5.5 (isoelectric focusing, minor isoform) [Samanani 2002]; 5.7 (isoelectric focusing, major isoform) [Samanani 2002]; 6 (isoelectric focusing, major isoform) [Samanani 2002]; 6.2 (isoelectric focusing, minor isoform) [Samanani 2002]
Storage in Thalictrum flavum ssp. glaucum: -80°C, purified enzyme, 7 days, no loss of activity [Samanani 2002]; 4°C, purified enzyme, 7 days, 75% loss of activity [Samanani 2002]
Purification in Thalictrum flavum ssp. glaucum: 1590fold to homogeneity from cell suspension culture [Samanani 2002]
Names used in Thalictrum flavum ssp. glaucum: (S)-Norlaudanosoline synthase [Samanani 2002]; NCS [Samanani 2002, Samanani 2001]; norcoclaurine synthase [Samanani 2001]

Protein in Coptis japonica: studied in [Minami 2007, Lee 2010]; PR10A (A2A1A1) [Nishihachijo 2014]
Natural substrates and products in Coptis japonica: 4-hydroxyphenylacetaldehyde + 4-(2-aminoethyl)benzene-1,2-diol -> (S)-norcoclaurine + H2O (4-(2-aminoethyl)benzene-1,2-diol, i.e. dopamine) [Lee 2010]; 4-hydroxyphenylacetaldehyde + dopamine -> (S)-norcoclaurine + H2O (the enzyme catalyzes the stereoselective Pictet-Spengler reaction between dopamine and 4-hydroxyphenylacetaldehyde as a step of benzylisoquinoline alkaloid synthesis in plants) [Nishihachijo 2014]
Substrates and products in Coptis japonica: 4-(2-Aminoethyl)benzene-1,2-diol + 4-hydroxyphenylacetaldehyde -> (S)-Norcoclaurine + H2O (CjNCS1) [Minami 2007]; 4-(2-Aminoethyl)benzene-1,2-diol + 4-hydroxyphenylacetaldehyde -> (S)-Norcoclaurine + H2O (CjPR10A) [Minami 2007]; isozyme NCS1 of Coptis japonica does not catalyze the formation of (S)-norcoclaurine from dopamine and 4-hydroxyphenylacetaldehyde [Lee 2010]; 1-butylaldehyde + dopamine -> 6,7-dihydroxy-1-propyl-1,2,3,4-tetrahydroisoquinoline (molar yield and enantiomeric excess of 6,7-dihydroxy-1-phenethyl-1,2,3,4-tetrahydroisoquinoline are 99.6 and 98.0 %, respectively) [Nishihachijo 2014]; 4-hydroxyphenylacetaldehyde + dopamine -> (S)-norcoclaurine + H2O [Nishihachijo 2014]; hydrocinnamaldehyde + dopamine -> 6,7-dihydroxy-1-phenethyl-1,2,3,4-tetrahydroisoquinoline (molar yield and enantiomeric excess of 6,7-dihydroxy-1-phenethyl-1,2,3,4-tetrahydroisoquinoline are 86.0 and 95.3%, respectively) [Nishihachijo 2014]
Metals and ions in Coptis japonica: Fe2+ (CjNCS1 contains a Fe2+-binding site) [Minami 2007]
Function in Coptis japonica: metabolism (norcoclaurine synthase, NCS, catalyzes the first committed step in the biosynthesis of benzylisoquinoline alkaloids, exclusive role of PR10/Bet v1-type NCS enzymes, overview) [Lee 2010]; amino acid sequence comparisons of NCSs from different species, phylogenetic tree, overview [Lee 2010]; metabolism (the enzyme catalyzes the stereoselective Pictet-Spengler reaction between dopamine and 4-hydroxyphenylacetaldehyde as a step of benzylisoquinoline alkaloid synthesis in plants) [Nishihachijo 2014]
pH optimum in Coptis japonica: 7 (assay at) [Nishihachijo 2014]
Temperature optimum in Coptis japonica: 30 °C (assay at) [Nishihachijo 2014]
Cloning in Coptis japonica: expression of CjNCS1 in Escherichia coli [Minami 2007]; expression of CjPR10A in Escherichia coli [Minami 2007]; N-terminally truncated enzyme (CjNCS-DELTA29, with a deletion of the first 29 amino acid residues) is expressed in Escherichia coli. The cell-free extract of Escherichia coli expressing CjNCS-DELTA29 exhibits 40fold higher activity than that expressing intact enzyme [Nishihachijo 2014]
Application in Coptis japonica: synthesis (the enzyme can serve as a tool to synthesize unnatural, optically active tetrahydroisoquinolines. The enzyme is a promising catalyst that functions to stereoselectively produce various 1-substituted-1,2,3,4-tetrahydroisoquinolines) [Nishihachijo 2014]
Names used in Coptis japonica: CjNCS1 (the norcoclaurine synthase in Coptis japonica) [Minami 2007]; CjPR10A [Minami 2007, Nishihachijo 2014]; norcoclaurine synthase is a member of the pathogenesis-related 10/Bet v1 protein family [Lee 2010]; NCS [Lee 2010]; NCS1 [Lee 2010]; norcoclaurine synthase [Lee 2010]; PR10A [Lee 2010]

Protein in Eschscholtzia tenuifolia: studied in [Rueffer 1981, Schumacher 1983]
Natural substrates and products in Eschscholtzia tenuifolia: 4-(2-Aminoethyl)benzene-1,2-diol + 4-hydroxyphenylacetaldehyde -> ? (initial reaction in isoquinoline biosynthesis) [Rueffer 1981]
Substrates and products in Eschscholtzia tenuifolia: 4-(2-aminoethyl)benzene-1,2-diol + 3,4-dihydroxyphenylacetaldehyde -> (S)-norlaudanosoline + H2O (i.e. dopamine + 3,4-dihydroxyphenylacetaldehyde, , 3,4-dihydroxyphenylacetaldehyde can be substituted by 4-hydroxyphenylacetaldehyde but not by 3,4-dihydroxyphenylpyruvate, 4-hydroxyphenylpyruvate or phenylpyruvate) [Rueffer 1981]; 4-(2-Aminoethyl)benzene-1,2-diol + 4-hydroxyphenylacetaldehyde -> (S)-Norcoclaurine + H2O (i.e. dopamine + 4-hydroxyphenylacetaldehyde, , 4-hydroxyphenylacetaldehyde can be substituted by 3,4-dihydroxyphenylacetaldehyde but not by 3,4-dihydroxyphenylpyruvate, 4-hydroxyphenylpyruvate or phenylpyruvate) [Rueffer 1981]; 4-(2-aminoethyl)benzene-1,2-diol + 3,4-dihydroxyphenylacetaldehyde -> (S)-norlaudanosoline + H2O [Schumacher 1983]; 4-(2-Aminoethyl)benzene-1,2-diol + 4-hydroxyphenylacetaldehyde -> (S)-Norcoclaurine + H2O [Schumacher 1983]
Inhibitors (-) in Eschscholtzia tenuifolia: neither substrate nor product inhibition [Schumacher 1983]
KM in Eschscholtzia tenuifolia: 1 mM for 3,4-dihydroxyphenylacetaldehyde [Rueffer 1981]; 5 mM for 4-(2-Aminoethyl)benzene-1,2-diol [Rueffer 1981]; 0.7 mM for 3,4-dihydroxyphenylacetaldehyde [Schumacher 1983]; 0.9 mM for 4-hydroxyphenylacetaldehyde [Schumacher 1983]; 1.5 mM for 4-(2-Aminoethyl)benzene-1,2-diol [Schumacher 1983]
Localisation in Eschscholtzia tenuifolia: cytoplasm [Schumacher 1983]
Source tissue in Eschscholtzia tenuifolia: cell culture [Rueffer 1981, Schumacher 1983]
Molecular weight in Eschscholtzia tenuifolia: 15500 Da (gel filtration) [Schumacher 1983]
pH optimum in Eschscholtzia tenuifolia: 7.4 (substrate 4-hydroxyphenylacetaldehyde) [Schumacher 1983]; 7.8 (substrate 3,4-dihydroxyphenylacetaldehyde) [Schumacher 1983]
pH range in Eschscholtzia tenuifolia: 5.5-8.5 [Rueffer 1981, Schumacher 1983]
Temperature optimum in Eschscholtzia tenuifolia: 40 °C (substrate 3,4-dihydroxyphenylacetaldehyde) [Schumacher 1983]; 50 °C (substrate 4-hydroxyphenylacetaldehyde) [Schumacher 1983]
Purification in Eschscholtzia tenuifolia: 4-isozymes, partial [Schumacher 1983]

References:
[Rueffer 1981] Rueffer, M.; El-Shagi, H.; Nagakura, N.; Zenk, M.H. (S)-Norlaudanosoline synthase: the first enzyme in the benzylisoquinoline biosynthetic pathway (1981), FEBS Lett., 129, 5-9.
[Schumacher 1983] Schumacher, H.M.; Rueffer, M.; Nagakura, N.; Zenk, M.H. Partial purification and properties of (S)-norlaudanosoline synthase from Eschscholtzia tenuifolia cell cultures (1983), J. Med. Plant Res., 48, 212-220.
[Samanani 2002] Samanani, N.; Facchini, P.J. Purification and characterization of norcoclaurine synthase. The first committed enzyme in benzylisoquinoline alkaloid biosynthesis in plants (2002), J. Biol. Chem., 277, 33878-33883.
[Samanani 2001] Samanani, N.; Facchini, P.J. Isolation and partial characterization of norcoclaurine synthase, the first committed step in benzylisoquinoline alkaloid biosynthesis, from opium poppy (2001), Planta, 213, 898-906.
[Luk 2007] Luk, L.Y.; Bunn, S.; Liscombe, D.K.; Facchini, P.J.; Tanner, M.E. Mechanistic studies on norcoclaurine synthase of benzylisoquinoline alkaloid biosynthesis: an enzymatic Pictet-Spengler reaction (2007), Biochemistry, 46, 10153-10161.
[Minami 2007] Minami, H.; Dubouzet, E.; Iwasa, K.; Sato, F. Functional analysis of norcoclaurine synthase in Coptis japonica (2007), J. Biol. Chem., 282, 6274-6282.
[Berkner 2007] Berkner, H.; Engelhorn, J.; Liscombe, D.K.; Schweimer, K.; Woehrl, B.M.; Facchini, P.J.; Roesch, P.; Matecko, I. High-yield expression and purification of isotopically labeled norcoclaurine synthase, a Bet v 1-homologous enzyme, from Thalictrum flavum for NMR studies (2007), Protein Expr. Purif., 56, 197-204.
[Pasquo 2008] Pasquo, A.; Bonamore, A.; Franceschini, S.; Macone, A.; Boffi, A.; Ilari, A. Cloning, expression, crystallization and preliminary X-ray data analysis of norcoclaurine synthase from Thalictrum flavum (2008), Acta Crystallogr. Sect. F, 64, 281-283.
[Berkner 2008] Berkner, H.; Schweimer, K.; Matecko, I.; Roesch, P. Conformation, catalytic site, and enzymatic mechanism of the PR10 allergen-related enzyme norcoclaurine synthase (2008), Biochem. J., 413, 281-290.
[Ilari 2009] Ilari, A.; Franceschini, S.; Bonamore, A.; Arenghi, F.; Botta, B.; Macone, A.; Pasquo, A.; Bellucci, L.; Boffi, A. Structural basis of enzymatic (S)-norcoclaurine biosynthesis (2009), J. Biol. Chem., 284, 897-904.
[Lee 2010] Lee, E.J.; Facchini, P. Norcoclaurine synthase is a member of the pathogenesis-related 10/Bet v1 protein family (2010), Plant Cell, 22, 3489-3503.
[Ruff 2012] Ruff, B.M.; Braese, S.; O'Connor, S.E. Biocatalytic production of tetrahydroisoquinolines (2012), Tetrahedron Lett., 53, 1071-1074.
[Lichman 2017a] Lichman, B.R.; Sula, A.; Pesnot, T.; Hailes, H.C.; Ward, J.M.; Keep, N.H. Structural evidence for the dopamine-first mechanism of norcoclaurine synthase (2017), Biochemistry, 56, 5274-5277 .
[Nishihachijo 2014] Nishihachijo, M.; Hirai, Y.; Kawano, S.; Nishiyama, A.; Minami, H.; Katayama, T.; Yasohara, Y.; Sato, F.; Kumagai, H. Asymmetric synthesis of tetrahydroisoquinolines by enzymatic Pictet-Spengler reaction (2014), Biosci. Biotechnol. Biochem., 78, 701-707 .
[Lichman 2017b] Lichman, B.R.; Zhao, J.; Hailes, H.C.; Ward, J.M. Enzyme catalysed Pictet-Spengler formation of chiral 1,1-disubstituted- and spiro-tetrahydroisoquinolines (2017), Nat. Commun., 8, 14883 .
[Li 2016] Li, J.; Lee, E.J.; Chang, L.; Facchini, P.J. Genes encoding norcoclaurine synthase occur as tandem fusions in the Papaveraceae (2016), Sci. Rep., 6, 39256 .